glutamate / aspartate ABC transporter

Organism: Escherichia coli K-12

Transport:
L-Aspartic acid [Periplasmic Space] + Adenosine triphosphate [Cytosol] + Water [Cytosol] => Adenosine diphosphate [Cytosol] + Phosphate [Cytosol] + Hydrogen Ion [Cytosol] + L-Aspartic acid [Cytosol]; enzyme in Inner Membrane

Subunits:
Glutamate/aspartate transport ATP-binding protein gltL (gltL, UniProt P0AAG3). Involved in nucleotide binding. Part of the binding-protein-dependent transport system for glutamate and aspartate. Probably responsible for energy coupling to the transport system.
Glutamate/aspartate transport system permease protein gltK (gltK, UniProt P0AER5). Part of the binding-protein-dependent transport system for aspartate/glutamate; probably responsible for the translocation of the substrate across the membrane.
Glutamate/aspartate transport system permease protein gltJ (gltJ, UniProt P0AER3). Part of the binding-protein-dependent transport system for aspartate/glutamate; probably responsible for the translocation of the substrate across the membrane.
Glutamate/aspartate periplasmic-binding protein (gltI, UniProt P37902). Part of the binding-protein-dependent transport system for glutamate and aspartate. Binds to both aspartate and glutamate.